Caption: . The branched-chain amino acid biosynthetic pathway.
Paper: Mutations in the regulatory subunit of yeast acetohydroxyacid synthase affect its activation by MgATP. Yu-Ting Lee, et al. Biochem J. 2006 Apr 15;395(Pt 2):331-336. PMC1422763, SF1
Pathway figure: Mutations in the regulatory subunit of yeast acetohydroxyacid synthase affect its activation by MgATP
